Reaction catalysed:
- holo-[lovastatin nonaketide synthase] + 9 malonyl-CoA + S-adenosyl-L-methionine + 11 NADPH + 19 H(+) = dihydromonacolin L-[lovastatin nonaketide synthase] + S-adenosyl-L-homocysteine + 9 CO2 + 11 NADP(+) + 9 CoA + 6 H2O
Rhea reactions: holo-[lovastatin nonaketide synthase] + 9 malonyl-CoA + S-adenosyl-L-methionine + 11 NADPH + 19 H(+) = dihydromonacolin L-[lovastatin nonaketide synthase] + S-adenosyl-L-homocysteine + 9 CO2 + 11 NADP(+) + 9 CoA + 6 H2O (RHEA:18565)
Cofactors recorded on its proteins: pantetheine 4'-phosphate (3)
Pathways recorded on its proteins:
- Polyketide biosynthesis; lovastatin biosynthesis (5)

Swiss-Prot proteins (5 in 3 organisms):
- Aspergillus terreus: lovB (Q9Y8A5), lovC (Q9Y7D0)
- Aspergillus terreus (strain NIH 2624 / FGSC A1156): lovB (Q0C8M3), lovC (Q0C8M1)
- Monascus pilosus (Red mold): mokA (Q3S2T9)

This is EC 2.3.1.161, lovastatin nonaketide synthase.
Class: Transferases (EC 2.-.-.-) > Acyltransferases (EC 2.3.-.-) > Transferring groups other than amino-acyl groups (EC 2.3.1.-)
Comments:
- This fungal enzyme system comprises a multi-functional polyketide synthase (PKS) and an enoyl reductase.
- The PKS catalyzes many of the chain building reactions of EC 2.3.1.85, as well as a reductive methylation and a Diels-Alder reaction, while the reductase is responsible for three enoyl reductions that are necessary for dihydromonacolin L acid production.
